NADP
Rodentia, Comparative Toxicogenomics Database, MeSH D009249

Effects on cell and tissue processes:
- NADP results in increased membrane lipid catabolic process, in Liver, Microsomes (PMID 8484804)
